Ortholog: lantibiotic bacteriocin
KEGG ortholog K20482
Symbol: nisA, spaS, epiA

[Pathways]
  Two-component system (map02020)
  Quorum sensing (map02024)

[Functional classification]
  KEGG Orthology (KO) > Brite Hierarchies > Protein families: signaling and cellular processes > Transporters
  Transporters > Other transporters > Pores ion channels

[Cross-references]
  TC: 1.C.20

[References]
  Kuipers OP et al. Characterization of the nisin gene cluster nisABTCIPR of Lactococcus lactis. Requirement of expression of the nisA and nisI genes for development of immunity. Eur J Biochem 216:281-91 (1993) PMID:7689965
